3-(methylthio)propanoate:CoA ligase (AMP-forming)
KEGG reaction R10820

## Equation
ATP + 3-(Methylthio)propanoate + CoA <=> AMP + Diphosphate + 3-(Methylthio)propanoyl-CoA

## Compounds
* ATP (C00002, C10H16N5O13P3)
* CoA (C00010, C21H36N7O16P3S)
* Diphosphate (C00013, H4P2O7)
* AMP (C00020, C10H14N5O7P)
* 3-(Methylthio)propanoate (C08276, C4H8O2S)
* 3-(Methylthio)propanoyl-CoA (C20870, C25H42N7O17P3S2)

## Substrate-product pairs
* CoA / 3-(Methylthio)propanoyl-CoA (RC00004)
* 3-(Methylthio)propanoate / 3-(Methylthio)propanoyl-CoA (RC00014)

## Pathways
* Sulfur metabolism (map00920)
* Metabolic pathways (map01100)
* Microbial metabolism in diverse environments (map01120)

## Modules
* Dimethylsulfoniopropionate (DMSP) degradation, demethylation pathway, DMSP => methanethiol (M00990)

## Enzymes
* 3-(methylthio)propionate---CoA ligase (EC 6.2.1.44)

## Orthologs
* 3-(methylthio)propionyl---CoA ligase (dmdB, K20034)

## Cross-references
* RHEA: 43055
